Reaction: Asialo-GM1 + H2O <=> GA2 + D-Galactose
KEGG reaction R05994

## Equation
Asialo-GM1 + H2O <=> GA2 + D-Galactose

## Compounds
  H2O (C00001, H2O)
  D-Galactose (C00124, C6H12O6)

## Enzymes
  beta-galactosidase (EC 3.2.1.23)

## Orthologs
  beta-galactosidase (GLB1, ELNR1, K12309): human GLB1; Arabidopsis BGAL17, BGAL2

## Comment
  Same as: R05112
